E-cadherin on epithelial–mesenchymal transition in thyroid cancer
E-cadherin on epithelial–mesenchymal transition in thyroid cancer. Xiaoyu Zhu, et al. Cancer Cell Int. 2021;21:695. PMC8690896, F1

Pathway diagram for regulation of E-cadherin in thyroid cancer

Automatic matches of the figure's words to Homo sapiens gene names (unchecked): EGFR, BRAF, PTEN, MTOR, DPP4, CDH1, MIR145, TNF, CXCL12, CXCR4
